Crizotinib
Drosophila melanogaster, Comparative Toxicogenomics Database, MeSH D000077547

Crizotinib results in decreased activity of protein mutant form:
- Alk (PMID 21838707)
